SNORA16A (Homo sapiens): relations recorded in Comparative Toxicogenomics Database

SNORA16A is affected by bisphenol A [PMID 30903817]; cisplatin [PMID 27392435]; doxorubicin [PMID 29803840]; sunitinib [PMID 31533062].